LY6G5C
Organism: Homo sapiens
Protein name: Lymphocyte antigen 6 complex locus protein G5c

Receptors in cell-cell communication lists:
1. PGAP6 (Post-GPI attachment to proteins factor 6): listed by EMBRACE (via LIANA), NicheNet v2, OmniPath ligrecextra
2. TMEM8A: listed by LRdb, Ramilowski 2015, iTALK; putative